A lipid-related gene of Rattus norvegicus (LIPID MAPS Proteome Database).

EC Number: 5.5.1.4
Catalytic Activity: D-glucose 6-phosphate = 1D-myo-inositol 3- phosphate.
Cofactor: Name=NAD(+); Xref=ChEBI:CHEBI:57540; Evidence= ;
Function: Key enzyme in myo-inositol biosynthesis pathway that catalyzes the conversion of glucose 6-phosphate to 1-myo-inositol 1-phosphate in a NAD-dependent manner. Rate-limiting enzyme in the synthesis of all inositol-containing compounds (By similarity)
Pathway: Polyol metabolism; myo-inositol biosynthesis; myo- inositol from D-glucose 6-phosphate: step 1/2.
Similarity: Belongs to the myo-inositol 1-phosphate synthase family
Subcellular Location: Cytoplasm .
KEGG pathways: Inositol phosphate metabolism; Metabolic pathways
Reactome pathways: Inositol phosphate metabolism; Metabolism; Synthesis of IP2, IP, and Ins in the cytosol
GO function: inositol-3-phosphate synthase activity (IEA)
GO process: inositol biosynthetic process (IEA); phospholipid biosynthetic process (IEA)
GO component: cytoplasm (IEA)
Domains: Myo-inositol-1-phosphate synthase; Myo-inositol-1-phosphate synthase, GAPDH-like; NAD(P)-binding domain

This is Isyna1, inositol-3-phosphate synthase 1 (Rattus norvegicus).